Itga5 (MGI:MGI:96604)
Organism: Mus musculus
Type: Gene Ontology causal activity model

Annotated activities:
- Itga5 has integrin binding; input Itgb3 [physical interaction: PMID 8601592]
- Itga5 has integrin binding; input Itgb5 [physical interaction: PMID 8601592]
- Itga5 has integrin binding; input Itgb6 [physical interaction: PMID 8601592]
- Itga5 has integrin binding; input Itgb1 [physical interaction: PMID 8601592]
- Itga5 acts causally upstream of or within memory [mutant phenotype: PMID 12904471]
- Itga5 acts causally upstream of or within leukocyte cell-cell adhesion [mutant phenotype: PMID 8557754]
- Itga5 acts causally upstream of or within heterophilic cell-cell adhesion [mutant phenotype: PMID 8557754]
- Itga5 acts causally upstream of or within cell-cell adhesion mediated by integrin [mutant phenotype: PMID 8557754]
- Itga5 acts causally upstream of or within cell-substrate junction assembly [direct assay: PMID 12867986]
- Itga5 has protein binding; input Itgb3 [physical interaction: PMID 12867986]
- Itga5 has protein binding; input Itgb1 [physical interaction: PMID 12904471]
- Itga5 has protein binding [physical interaction: PMID 17716972]
- Itga5 has protein binding; input Fn1 [physical interaction: PMID 12867986]
Other statements:
- Itga5 (located in cell surface (part of 2-cell stage embryo)) [direct assay: PMID 8306881]
- Itga5 (located in external side of plasma membrane (part of fibroblast)) [direct assay: PMID 9553049]
- Itga5 (located in external side of plasma membrane (part of monocyte)) [direct assay: PMID 8557754]
- Itga5 (located in focal adhesion) [sequence orthology: PMID 29162887]
- Itga5 (located in synapse) [direct assay: PMID 12904471]